# RRAGB
Organism: Homo sapiens

Complexes listed under this subunit:
- RAGBD: RRAGB, RRAGD [ComplexPortal, SIGNOR, hu.MAP3; PMID 23723238, 14755292, 31601764, 36097072]